2,2',4,4'-tetrahydroxybenzophenone
Danio rerio, Comparative Toxicogenomics Database, MeSH C035476

2,2',4,4'-tetrahydroxybenzophenone results in increased activity of protein:
- esr1, esr2a, esr2b (PMID 22045033)

Interactions in context:
- 2,2',4,4'-tetrahydroxybenzophenone inhibits the reaction [[6-fluorotestosterone co-treated with Norgestrel] binds to and results in increased activity of AR protein] (PMID 33049310)
- 2,2',4,4'-tetrahydroxybenzophenone binds to and results in increased activity of ESR1 protein (PMID 33049310)
- 2,2',4,4'-tetrahydroxybenzophenone binds to and results in increased activity of ESR2A protein (PMID 33049310)
- 2,2',4,4'-tetrahydroxybenzophenone binds to and results in increased activity of ESR2B protein (PMID 33049310)
